ASH2L: innate immunity interactions
Curated in InnateDB. Organism: Homo sapiens.

- NME2 physically associates with ASH2L promoter (physical association; ASH2L DNA). chromatin immunoprecipitation assay, epithelial cell of lung, lung adenocarcinoma cell line, PMID 25249619